Ligand: Prostaglandin J2
Organism: Homo sapiens

Receptors in cell-cell communication lists:
1. PTGDR (Prostaglandin D2 receptor): listed by MEBOCOST, MetaLinksDB; metabolite receptor; metabolite activation
2. PTGDR2 (Prostaglandin D2 receptor 2): listed by MEBOCOST, MetaLinksDB; metabolite receptor; metabolite activation
3. PPARG (Peroxisome proliferator-activated receptor gamma): listed by MetaLinksDB; metabolite binding; score 983; metabolite activation